Crp regulon
Shewanella sp ANA-3, RegPrecise 3

Biological process: Carbon catabolism
Effector: Cyclic 3',5'-AMP
Regulator family: CRP
Regulator locus tag: Shewana3_0617
Regulog: Crp - Shewanellaceae
Regulator type: Transcription factor
Regulation mode: repressor (activator)
Size: 335 genes in 178 operons
Method: comparative genomics reconstruction; positions are relative to the first gene's start codon

Regulated operons:
Operon yniC
  Site: AAGTATGAATCAGGTCACACTC at -315 (score 3.9)
  yniC (Shewana3_0432): 2-deoxyglucose-6-phosphate hydrolase YniC
Operon SO3421
  Site: AAACGAGATCTAAATCACATTT at -241 (score 4.9)
  SO3421 (Shewana3_1134): b-type cytochrome, putative
Operon ccmA-ccmB-ccmC-ccmD-ccmE
  Site: TTTTGTGATTAGAATCTCAGCA at -222 (score 4.2)
  ccmA (Shewana3_0231): ABC transporter involved in cytochrome c biogenesis, ATPase component CcmA
  ccmB (Shewana3_0230): ABC transporter involved in cytochrome c biogenesis, CcmB subunit
  ccmC (Shewana3_0229): cytochrome c-type biogenesis protein CcmC, putative heme lyase for CcmE
  ccmD (Shewana3_0228): cytochrome c-type biogenesis protein CcmD, interacts with CcmCE
  ccmE (Shewana3_0227): cytochrome c-type biogenesis protein CcmE, heme chaperone
Operon nqrA-2-nqrB-2-nqrC-2-nqrD-1-nqrE-2-nqrF-2
  Site: CAGCGTGATTGCGATCGCATTT at -129 (score 4.3)
  nqrA-2 (Shewana3_0938): Na(+)-translocating NADH-quinone reductase subunit A (EC 1.6.5.-)
  nqrB-2 (Shewana3_0939): Na(+)-translocating NADH-quinone reductase subunit B (EC 1.6.5.-)
  nqrC-2 (Shewana3_0940): Na(+)-translocating NADH-quinone reductase subunit C (EC 1.6.5.-)
  nqrD-1 (Shewana3_0941): Na(+)-translocating NADH-quinone reductase subunit D (EC 1.6.5.-)
  nqrE-2 (Shewana3_0942): Na(+)-translocating NADH-quinone reductase subunit E (EC 1.6.5.-)
  nqrF-2 (Shewana3_0943): Na(+)-translocating NADH-quinone reductase subunit F (EC 1.6.5.-)
Operon fadI-fadJ
  Site: AAGTTAGAATCAGATCACACTT at -135 (score 3.9)
  fadI (Shewana3_1460): 3-ketoacyl-CoA thiolase (EC 2.3.1.16)
  fadJ (Shewana3_1461): Enoyl-CoA hydratase (EC 4.2.1.17) / Delta(3)-cis-delta(2)-trans-enoyl-CoA isomerase (EC 5.3.3.8) / 3-hydroxyacyl-CoA dehydrogenase (EC 1.1.1.35) / 3-hydroxybutyryl-CoA epimerase (EC 5.1.2.3)
Operon SO2586-SO2585-SO2584
  Site: GTTAGTGATGGCGATCACAAAC at -176 (score 4.2)
  SO2586 (Shewana3_2391): inactive homolog of metal-dependent proteases, putative molecular chaperone
  SO2585 (Shewana3_2390): hypothetical protein
  SO2584 (Shewana3_2389): Tlr1621 protein
Operon SO0439
  Site: AAGCGTGAGCTAACGCACACAA at -78 (score 4.2)
  SO0439 (Shewana3_0438): hypothetical protein
Operon SO3552-SO3551-Shewana3_3151
  Site: TTGTGTGATCATAGTTGCAAAA at -165 (score 4.1)
  SO3552 (Shewana3_3153): Von Willebrand factor type A domain protein
  SO3551 (Shewana3_3152): RNA polymerase sigma-70 factor, ECF subfamily
  Shewana3_3151: hypothetical protein
Operon SO1328
  Site: AAAATCGATTTTGCTCACAGTA at -109 (score 3.9)
  SO1328 (Shewana3_3046): transcriptional regulator, LysR family
Operon SO3914-piuC
  Site: AATTGTGACTAAGATTAAATTG at -135 (score 4.2)
  SO3914 (Shewana3_0716): ferrichrome-iron receptor
  piuC (Shewana3_0717): iron-uptake factor PiuC
Operon Shewana3_0095
  Site: AAATTTGAGCTTGATCACACTA at -80 (score 4.8)
  Shewana3_0095: hypothetical protein
Operon bfd
  Site: AAATGTGCGATGAGTAACAAAA at -113 (score 4.1)
  bfd (Shewana3_0581): bacterioferritin-associated ferredoxin
Operon SO3395
  Site: AGTTGTGATCTTTGGCGCGTAT at -261 (score 4.2)
  SO3395 (Shewana3_1157): hypothetical protein
Operon SO3588
  Site: TATTTTGATTGTGATCTCTTTA at -117 (score 4.2)
  SO3588 (Shewana3_3180): gpr1/fun34/yaaH family protein
Operon SO1278
  Sites: TTTCGCGATAAATATCAAACTT at -217 (score 4.1); AAAAATGAACTAGATCAAAATA at -60 (score 4.1)
  SO1278 (Shewana3_3088): methyl-accepting chemotaxis protein
Operon napD-napA-napG-napH-napB
  Site: AACTTTGATCCCGATCGACTAT at -149 (score 3.9)
  napD (Shewana3_3429): periplasmic nitrate reductase component NapD
  napA (Shewana3_3430): periplasmic nitrate reductase precursor (EC 1.7.99.4)
  napG (Shewana3_3431): ferredoxin-type protein NapG (periplasmic nitrate reductase)
  napH (Shewana3_3432): polyferredoxin NapH (periplasmic nitrate reductase)
  napB (Shewana3_3433): nitrate reductase cytochrome c550-type subunit
Operon Sputcn32_0777
  Site: AAATTTGAACCACATCACACAG at -140 (score 4.4)
  Sputcn32_0777 (Shewana3_0738): hypothetical protein
Operon SO1389
  Site: AAATGTTATCTTTATCACTCAG at -150 (score 4.2)
  SO1389 (Shewana3_2985): ROK family protein, in a cluster with chitinase
Operon SO1388
  Site: CTGAGTGATAAAGATAACATTT at -233 (score 4.2)
  SO1388 (Shewana3_2986): Xaa-Pro aminopeptidase (EC 3.4.11.9)
Operon deoA-deoB-deoD-2
  Site: AAGTGTGACCTAAATCTAGTTG at -135 (score 3.9)
  deoA (Shewana3_1042): thymidine phosphorylase (EC 2.4.2.4)
  deoB (Shewana3_1043): phosphopentomutase (EC 5.4.2.7)
  deoD-2 (Shewana3_1044): purine nucleoside phosphorylase (EC 2.4.2.1)
Operon yceI-SO2891
  Site: TTAGGTGATCTTTGTCACAGAT at -102 (score 4.6)
  yceI (Shewana3_1628): hypothetical protein
  SO2891 (Shewana3_1629): type IIA topoisomerase, B subunit
Operon petA-petB-petC-sspA-sspB
  Sites: CACTATGATCTGCTTCTAATTT at -132 (score 3.7); TAATGAGCCCCGCTTCAAACTT at -103 (score 3.7)
  petA (Shewana3_0601): ubiquinol-cytochrome C reductase iron-sulfur subunit (EC 1.10.2.2)
  petB (Shewana3_0602): ubiquinol--cytochrome c reductase, cytochrome B subunit (EC 1.10.2.2)
  petC (Shewana3_0603): ubiquinol cytochrome C oxidoreductase, cytochrome C1 subunit
  sspA (Shewana3_0604): stringent starvation protein A
  sspB (Shewana3_0605): stringent starvation protein B
Operon Shewana3_2830
  Site: TTCCTTGATTTAGATCACACTC at -136 (score 4.1)
  Shewana3_2830: hypothetical protein
Operon icd
  Site: AAATGTGATCTACGCCTAAATG at -209 (score 3.9)
  icd (Shewana3_1750): isocitrate dehydrogenase [NADP] (EC 1.1.1.42); monomeric isocitrate dehydrogenase [NADP] (EC 1.1.1.42)
Operon SO0141
  Site: TTTCGTGAGCTAGATTAGATAT at -163 (score 4.1)
  SO0141 (Shewana3_0133): sensory box/GGDEF family protein
Operon SO1689
  Site: AAGTGTGATACTTGCCACAAAA at -96 (score 4.5)
  SO1689 (Shewana3_2761): lead, cadmium, zinc and mercury transporting ATPase (EC 3.6.3.3) (EC 3.6.3.5); copper-translocating P-type ATPase (EC 3.6.3.4)
Operon ycbW
  Sites: TATTTTGATATTGAATAAAATA at -63 (score 3.8); TGATGTGCGAGTGTTCAAATAG at -34 (score 3.7); TTATGTTATTATTGCCACAAAA at -2 (score 4)
  ycbW (Shewana3_1787): probable membrane protein YcbW
Operon SO2797
  Site: TTATGCGAGCGGAATCACATTT at -102 (score 4.7)
  SO2797 (Shewana3_2579): glutaredoxin
Operon tsx
  Site: AGTCGCGACTTTGTTCACAATT at -144 (score 4.2)
  tsx (Shewana3_1040): nucleoside-specific channel-forming protein, Tsx
Operon Shewana3_3911-SO4505-SO4506-SO4507-SO4508-SO4509-fdhB-1-SO4511
  Sites: ATGCGTGATCCGTCGCAATTAT at -225 (score 3.8); TTTGATGATCCACCTCAAACAA at -131 (score 3.9)
  Shewana3_3911: hypothetical protein
  SO4505 (Shewana3_3912): hypothetical protein probably related to Formate dehydrogenase function
  SO4506 (Shewana3_3913): iron-sulfur cluster-binding protein
  SO4507 (Shewana3_3914): putative formate dehydrogenase-specific chaperone
  SO4508 (Shewana3_3915): formate dehydrogenase subunit or accessory protein
  SO4509 (Shewana3_3916): formate dehydrogenase-O, major subunit (EC 1.2.1.2)
  fdhB-1 (Shewana3_3917): formate dehydrogenase-O, iron-sulfur subunit (EC 1.2.1.2); putative formate dehydrogenase iron-sulfur subunit (EC 1.2.1.2)
  SO4511 (Shewana3_3918): formate dehydrogenase -O, gamma subunit (EC 1.2.1.2)
Operon Sputcn32_3857-Sputcn32_3858-Sputcn32_3859-Sputcn32_3860-Sputcn32_3861-Sputcn32_3862
  Site: TTTTCTGATTCAGCTCACATTA at -316 (score 4.9)
  Sputcn32_3857 (Shewana3_4030): hypothetical protein
  Sputcn32_3858 (Shewana3_4031): cytochrome O ubiquinol oxidase subunit II (EC 1.10.3.-)
  Sputcn32_3859 (Shewana3_4032): cytochrome O ubiquinol oxidase subunit I (EC 1.10.3.-)
  Sputcn32_3860 (Shewana3_4033): cytochrome O ubiquinol oxidase subunit III (EC 1.10.3.-)
  Sputcn32_3861 (Shewana3_4034): cytochrome O ubiquinol oxidase subunit IV (EC 1.10.3.-)
  Sputcn32_3862 (Shewana3_4035): heme O synthase, protoheme IX farnesyltransferase (EC 2.5.1.-) COX10-CtaB
Operon Shewana3_2556
  Site: AATTGTGCCGGATATCACTTTC at -125 (score 4.1)
  Shewana3_2556: hypothetical protein
Operon pckA
  Site: CTCAATGATCCAGCTCACACTT at -151 (score 3.8)
  pckA (Shewana3_0147): phosphoenolpyruvate carboxykinase [ATP] (EC 4.1.1.49)
Operon sfcA
  Site: TTACGTGACTTACAGCACGTCT at -65 (score 3.9)
  sfcA (Shewana3_0750): NAD-dependent malic enzyme (EC 1.1.1.38)
Operon SO3987
  Site: TCTTGTGAGCCAGTTCACGCCT at -83 (score 4)
  SO3987 (Shewana3_0651): hypothetical protein
Operon yhgI
  Site: AAGCGTGATGGATTTTGCAAAA at -128 (score 4.1)
  yhgI (Shewana3_4003): NfuA Fe-S protein maturation
Operon SO4118-mshH-mshI
  Sites: TATTGTAATTTAATCAACATTT at -312 (score 4.2); GGATATGATGGGTTTCACATTT at -119 (score 4.2)
  SO4118 (Shewana3_3669): NADP-dependent malic enzyme (EC 1.1.1.40)
  mshH (Shewana3_3668): MSHA biogenesis protein MshH, GGDEF:EAL domain protein
  mshI (Shewana3_3667): MSHA biogenesis protein MshI
Operon swp_3747
  Site: GGATGTGAGTTGCTTCACAATT at -85 (score 4.4)
  swp_3747 (Shewana3_1142): hypothetical protein
Operon SO3776
  Site: CAATGTGAGCGGCTTCAAATTG at -141 (score 4.2)
  SO3776 (Shewana3_0817): hypothetical protein
Operon rplY
  Site: TTTTTTGATTCAGATCAAAGCC at -234 (score 3.8)
  rplY (Shewana3_1892): LSU ribosomal protein L25p
Operon fkpA
  Site: TAGAGTGAGATTAATCACAGTT at -120 (score 4.4)
  fkpA (Shewana3_0903): FKBP-type peptidyl-prolyl cis-trans isomerase FkpA precursor (EC 5.2.1.8)
Operon SO3774
  Site: TATAGTGTTGTCCGTCACATTT at -131 (score 4.4)
  SO3774 (Shewana3_0819): proline dehydrogenase (EC 1.5.99.8) (Proline oxidase) / delta-1-pyrroline-5-carboxylate dehydrogenase (EC 1.5.1.12)
Operon SO3797
  Site: TTTTGTTATACTCGTCACCTTT at -53 (score 4.5)
  SO3797 (Shewana3_0800): probable collagenase (EC 3.4.24.3)
Operon serA-SO0861
  Site: TTATGCGATATTGTTCTAATTC at -143 (score 3.9)
  serA (Shewana3_3416): D-3-phosphoglycerate dehydrogenase (EC 1.1.1.95)
  SO0861 (Shewana3_3417): folate-dependent protein for Fe/S cluster synthesis/repair in oxidative stress
Operon SO3553
  Site: TTTTGCAACTATGATCACACAA at -70 (score 3.9)
  SO3553 (Shewana3_3154): putative sulfate permease
Operon miaE
  Site: CTATGTGATCAGGATCTCAGTT at -150 (score 4.5)
  miaE (Shewana3_2667): tRNA-(ms[2]io[6]A)-hydroxylase (EC 1.-.-.-)
Operon Sputcn32_1245
  Site: AGATGTGATCTAGATCGGCTTA at -234 (score 4.3)
  Sputcn32_1245 (Shewana3_2937): transcriptional regulator, MarR family
Operon nrfA
  Sites: AAGTGTGAACAACAACACTATT at -131 (score 3.9); CATTTTGATCTAGCGCAAACTT at -108 (score 4.1)
  nrfA (Shewana3_0658): cytochrome c552 precursor (EC 1.7.2.2)
Operon SO0319-SO0320-SO0321
  Sites: TTTTGTGAAACGTTTCACTATT at -84 (score 4.6); TAGCGTGTTTTTCATCGAATTT at -25 (score 3.8)
  SO0319 (Shewana3_3866): conserved domain protein
  SO0320 (Shewana3_3865): conserved domain protein
  SO0321 (Shewana3_3864): hypothetical protein
Operon SO2111
  Site: ACCCGCGATCTTGATCACACTT at -79 (score 3.9)
  SO2111 (Shewana3_1891): hypothetical protein
Operon nadC
  Site: AAGTTTGACATGGGTCACAGTT at -262 (score 4.4)
  nadC (Shewana3_0451): di-and tricarboxylate transporter
Operon gloA
  Sites: TTTTGTGAGCAAGAGCTAAATA at -205 (score 4); CAAAGTGACGTAGCTCACAAAG at -153 (score 4.4)
  gloA (Shewana3_2232): lactoylglutathione lyase (EC 4.4.1.5)
Operon Sputcn32_1245
  Site: AGATGTGATCTAGATCGGCTTA at -234 (score 4.3)
  Sputcn32_1245 (Shewana3_2937): transcriptional regulator, MarR family
Operon Shewana3_1958
  Sites: AAGTGTGACACACATCACATAT at -320 (score 5.2); AAATGTTATTTTCTTAACAGTT at -276 (score 4.4)
  Shewana3_1958: TonB-dependent receptor
Operon SO3553-purE-purK-SO3556
  Site: TTTTGCAACTATGATCACACAA at -70 (score 3.9)
  SO3553 (Shewana3_3154): putative sulfate permease
  purE (Shewana3_3155): phosphoribosylaminoimidazole carboxylase catalytic subunit (EC 4.1.1.21)
  purK (Shewana3_3156): phosphoribosylaminoimidazole carboxylase ATPase subunit (EC 4.1.1.21)
  SO3556 (Shewana3_3157): cyclic nucleotide phosphodiesterase, putative
Operon Shewana3_1429
  Site: AATAGTGATAAAGATCGCGTTT at -171 (score 4.5)
  Shewana3_1429: hypothetical protein
Operon moaA-moaC-moaD-moaE-modA-modB-modC
  Site: TTGGGTGAGCACTGTCACAGAT at -187 (score 3.8)
  moaA (Shewana3_0274): molybdenum cofactor biosynthesis protein MoaA
  moaC (Shewana3_0275): molybdenum cofactor biosynthesis protein MoaC
  moaD (Shewana3_0276): molybdenum cofactor biosynthesis protein MoaD
  moaE (Shewana3_0277): molybdenum cofactor biosynthesis protein MoaE
  modA (Shewana3_0278): molybdenum ABC transporter, substrate-binding protein (TC 3.A.1.8.1)
  modB (Shewana3_0279): molybdenum transport system permease protein ModB (TC 3.A.1.8.1)
  modC (Shewana3_0280): molybdenum transport ATP-binding protein ModC (TC 3.A.1.8.1)
Operon SO1821
  Site: TTTTGTGATGTTTCTCTACATA at -140 (score 4.4)
  SO1821 (Shewana3_2628): outer membrane porin, putative
Operon SO3120
  Site: AAACGCGATCTTTATCACTATT at -187 (score 4.3)
  SO3120 (Shewana3_1428): oxidoreductase, Gfo/Idh/MocA family
Operon SO4138
  Site: CATTGTGAAGCGTATCATGTAA at -96 (score 4.2)
  SO4138 (Shewana3_3683): hypothetical protein
Operon scyA
  Sites: CAATTTGATGTGGTTCCAATAA at -234 (score 4); TGCTGAGATTCTAATCACAAAA at -125 (score 4.1)
  scyA (Shewana3_0232): cytochrome c-type protein
Operon argR
  Site: ATGTGTGACATGGATCTAATTT at -266 (score 4.5)
  argR (Shewana3_3510): arginine pathway regulatory protein ArgR, repressor of arg regulon
Operon SO2806
  Site: TCTTGTGAATTGAGTCACAGAG at -95 (score 4)
  SO2806 (Shewana3_2588): hypothetical protein
Operon hemG-SO3719
  Site: TTTTGTGAGCAAGCTAGAATTA at -317 (score 4.1)
  hemG (Shewana3_0871): protoporphyrinogen IX oxidase, oxygen-independent, HemG (EC 1.3.-.-)
  SO3719 (Shewana3_0872): hypothetical protein
Operon acnB
  Site: GAGTGTGACCTGATTCATACTT at -66 (score 4.1)
  acnB (Shewana3_0433): aconitate hydratase 2 (EC 4.2.1.3) @ 2-methylisocitrate dehydratase (EC 4.2.1.99)
Operon udp
  Site: TTCTGTGATCAAGTTAACCTTC at -92 (score 4.1)
  udp (Shewana3_3680): Uridine phosphorylase (EC 2.4.2.3)
Operon Sputcn32_0539-SO4139
  Site: TTACATGATACGCTTCACAATG at -94 (score 4.3)
  Sputcn32_0539 (Shewana3_3684): mechanosensitive ion channel
  SO4139 (Shewana3_3685): tetratricopeptide repeat family protein
Operon SO2858-SO2857-SO2856-SO2855
  Site: GGATGTGAGCCGCTTCGCAAAT at -105 (score 4)
  SO2858 (Shewana3_1574): hypothetical protein
  SO2857 (Shewana3_1575): sodium solute symporter family protein
  SO2856 (Shewana3_1576): predicted signal-transduction protein containing cAMP-binding and CBS domains
  SO2855 (Shewana3_1577): DNA polymerase III epsilon subunit (EC 2.7.7.7)
Operon narQ-narP
  Sites: AAGTTTGCGCTAGATCAAAATG at -138 (score 3.7); AATAGTGTTGTTGTTCACACTT at -115 (score 4.5)
  narQ (Shewana3_0657): Nitrate/nitrite sensor protein (EC 2.7.3.-)
  narP (Shewana3_0656): Nitrate/nitrite response regulator protein
Operon ilvC
  Site: TATAGTGATTTCAATCACAACC at -86 (score 4.3)
  ilvC (Shewana3_0355): Ketol-acid reductoisomerase (EC 1.1.1.86)
Operon SO0544-SO0544.1
  Site: TTTTGTGATTTAGCGCATAACT at -144 (score 4.3)
  SO0544 (Shewana3_0542): sensory box histidine kinase
  SO0544.1 (Shewana3_0543): response regulator receiver protein
Operon SO0543
  Site: AGTTATGCGCTAAATCACAAAA at -193 (score 4.1)
  SO0543 (Shewana3_0541): hypothetical protein
Operon SO1539
  Site: AATAGTGAGCAATATCACGATT at -127 (score 4.5)
  SO1539 (Shewana3_2889): Probable acylaminoacyl-peptidase (EC 3.4.19.1)
Operon cytcB
  Site: AAATATTACCCCGATCACATTA at -95 (score 4.4)
  cytcB (Shewana3_4111): diheme cytochrome c4
Operon feoA-feoB
  Sites: AAGTGTGATCTTGTTCTCACTT at -276 (score 5); CATTGAGATTTTTGTCACATAA at -153 (score 4.4)
  feoA (Shewana3_2671): Ferrous iron transport protein A
  feoB (Shewana3_2670): Ferrous iron transport protein B
Operon sel1
  Site: TTTAGTGATATTAGTCAACTAA at -270 (score 4.2)
  sel1 (Shewana3_0618): Sel1 domain protein repeat-containing protein precursor
Operon cdd
  Site: AAACGCGAACTAACTCGCATTT at -82 (score 4.1)
  cdd (Shewana3_2573): cytidine deaminase (EC 3.5.4.5)
Operon icd
  Site: AATCGTGATATTGCTCACTATT at -149 (score 4.7)
  icd (Shewana3_2890): Isocitrate dehydrogenase [NAD] (EC 1.1.1.41)
Operon cyaA
  Sites: AAGTGTGACGAACTTCTCATTT at -92 (score 4.7); AAGTGTTAACATGAGCACACTT at -52 (score 3.9)
  cyaA (Shewana3_0387): Adenylate cyclase (EC 4.6.1.1)
Operon Swoo_2741
  Site: AAATGTGATATTGGTCTTAAAT at -167 (score 4.6)
  Swoo_2741 (Shewana3_2541): Alkyl hydroperoxide reductase subunit C-like protein
Operon cctA
  Site: TTACATGATGCAGCGCACATTT at -183 (score 4.4)
  cctA (Shewana3_2511): cytochrome c3
Operon engB
  Site: TAATGTGATCGGGGTAATATTT at -96 (score 4.7)
  engB (Shewana3_4110): GTP-binding protein EngB
Operon cytcB
  Site: AAATATTACCCCGATCACATTA at -95 (score 4.4)
  cytcB (Shewana3_4111): Cytochrome c4
Operon SO4154
  Site: TAATTTGATATGTACCATATAA at -9 (score 4.3)
  SO4154 (Shewana3_3695): transcriptional regulator, LysR family
Operon lpdA
  Site: TATTGTGATCAGTATCAAACAC at -113 (score 4.7)
  lpdA (Shewana3_0428): Dihydrolipoamide dehydrogenase (EC 1.8.1.4)
Operon nhaD
  Site: CAATGTGATTGATATCAATAAA at -239 (score 4.3)
  nhaD (Shewana3_3348): Na+/H+ antiporter NhaD type
Operon lipB-lipA
  Site: AAATGTGATCTGTCTTACATTT at -74 (score 5.2)
  lipB (Shewana3_0989): Octanoate-[acyl-carrier-protein]-protein-N-octanoyltransferase
  lipA (Shewana3_0988): Lipoate synthase
Operon ygbA
  Site: TTTTGTGCGCATCTTCATAAAT at -97 (score 4.1)
  ygbA (Shewana3_3845): nitrosative stress induced protein
Operon Shewana3_3963-nrfB-nrfC-nrfD-2
  Site: AAATGTGATCTATGTCAAAAAA at -99 (score 5.2)
  Shewana3_3963: hypothetical protein
  nrfB (Shewana3_3962): Cytochrome c-type protein NrfB precursor
  nrfC (Shewana3_3961): 4Fe-4S ferredoxin iron-sulfur binding domain-containing protein
  nrfD-2 (Shewana3_3960): nitrite reductase, quinol dehydrogenase component, NrfD
Operon Sputcn32_2347
  Site: TTGAGTGAAAGTCGTCACATAA at -223 (score 4.2)
  Sputcn32_2347 (Shewana3_2521): methyl-accepting chemotaxis sensory transducer
Operon hemC-hemD-hemX-hemY
  Sites: AAGTGTGCTCATGTTAACACTT at -172 (score 4.2); AAATGAGAAGTTCGTCACACTT at -132 (score 4.3)
  hemC (Shewana3_0386): Porphobilinogen deaminase (EC 2.5.1.61)
  hemD (Shewana3_0385): Uroporphyrinogen-III synthase (EC 4.2.1.75)
  hemX (Shewana3_0384): Homolog of E. coli HemX protein
  hemY (Shewana3_0383): HemY domain-containing protein
Operon SO3553-purE-purK-SO3556
  Site: TTTTGCAACTATGATCACACAA at -70 (score 3.9)
  SO3553 (Shewana3_3154): putative sulfate permease
  purE (Shewana3_3155): phosphoribosylaminoimidazole carboxylase catalytic subunit (EC 4.1.1.21)
  purK (Shewana3_3156): phosphoribosylaminoimidazole carboxylase ATPase subunit (EC 4.1.1.21)
  SO3556 (Shewana3_3157): cyclic nucleotide phosphodiesterase, putative
Operon hmgA
  Sites: TTTTTAGATTGAGATAACAGAT at -144 (score 3.9); AATTGATAAGAAGATCACACTA at -88 (score 3.9)
  hmgA (Shewana3_2481): Homogentisate 1,2-dioxygenase (EC 1.13.11.5)
Operon fumB
  Site: AAATGTGATGTAGCCCAAAAAG at -104 (score 4.6)
  fumB (Shewana3_2302): Fumarate hydratase class I, aerobic (EC 4.2.1.2)
Operon Sbal_2136
  Sites: TTATTTGATACGACTTAAGAAT at -117 (score 3.7); ATTTGTTATATTTATCACATAA at -90 (score 5.1)
  Sbal_2136 (Shewana3_0952): putative OMR family iron-siderophore receptor precursor
Operon SO4503-SO4502
  Sites: TTGTTTGAGGTGGATCATCAAA at -187 (score 4); AATTGCGACGGATCACGCATTT at -91 (score 4)
  SO4503 (Shewana3_3910): formate dehydrogenase chain D (EC 1.2.1.2)
  SO4502 (Shewana3_3909): conserved domain protein
Operon Shewana3_1142-SO3412-SO3411
  Site: GGATGTGAGTTGCTTCACAATT at -85 (score 4.4)
  Shewana3_1142: hypothetical protein
  SO3412 (Shewana3_1143): extracellular solute-binding proteins, family 3 protein
  SO3411 (Shewana3_1144): tricorn protease homolog (EC 3.4.21.-)
Operon fdrC-frdA-frdB
  Site: ATTTGTGAGCGATATTAATTTT at -77 (score 3.9)
  fdrC (Shewana3_0402): fumarate reductase cytochrome b subunit
  frdA (Shewana3_0403): succinate dehydrogenase flavoprotein subunit (EC 1.3.99.1)
  frdB (Shewana3_0404): succinate dehydrogenase iron-sulfur protein (EC 1.3.99.1)
Operon prlC
  Site: AATTGTGAACTGGTTCGCTTTT at -136 (score 4.6)
  prlC (Shewana3_4051): Oligopeptidase A (EC 3.4.24.70)
Operon SO0584
  Site: TTTTGTTACTCATCGCACATTT at -157 (score 4.4)
  SO0584 (Shewana3_0582): methyl-accepting chemotaxis protein
Operon Shewana3_0734
  Site: TCAAGTGATCAAGATCACATTT at -130 (score 4.8)
  Shewana3_0734: outer membrane porin, putative
Operon fadB-fadA
  Site: CTTTGTGCAGTGTATCACAAAG at -210 (score 4.1)
  fadB (Shewana3_0024): enoyl-CoA hydratase (EC 4.2.1.17) / delta(3)-cis-delta(2)-trans-enoyl-CoA isomerase (EC 5.3.3.8) / 3-hydroxyacyl-CoA dehydrogenase (EC 1.1.1.35) / 3-hydroxybutyryl-CoA epimerase (EC 5.1.2.3)
  fadA (Shewana3_0023): 3-ketoacyl-CoA thiolase (EC 2.3.1.16) @ acetyl-CoA acetyltransferase (EC 2.3.1.9)
Operon Sbal_0179-menD-SO4574-menC-SO4576
  Sites: AGTTAAGATACAGAGCACATTA at -287 (score 3.8); ACTTGAGACTGGTTTCACATTA at -92 (score 4.1)
  Sbal_0179 (Shewana3_3964): transcriptional regulator, LysR family
  menD (Shewana3_3965): 2-succinyl-5-enolpyruvyl-6-hydroxy-3-cyclohexene-1-carboxylic-acid synthase (EC 2.2.1.9)
  SO4574 (Shewana3_3966): 2-succinyl-6-hydroxy-2,4-cyclohexadiene-1-carboxylate synthase (EC 4.2.99.20)
  menC (Shewana3_3967): O-succinylbenzoate-CoA synthase (EC 4.2.1.-)
  SO4576 (Shewana3_3968): O-succinylbenzoic acid--CoA ligase (EC 6.2.1.26)
Operon ppc-yceB
  Sites: AATATTGCGTTAGCTCGCATTT at -233 (score 3.7); TATCGCGATTAGTTGCATATAA at -189 (score 3.7)
  ppc (Shewana3_3906): phosphoenolpyruvate carboxylase (EC 4.1.1.31)
  yceB (Shewana3_3907): uncharacterized lipoprotein YceB precursor
Operon SO0919
  Site: TTAATTGAAGCTGGTCGCATTT at -307 (score 3.9)
  SO0919 (Shewana3_3365): Serine transporter, putative
Operon fadD1
  Site: TTATGTGATGATGATCAAAATT at -155 (score 5.1)
  fadD1 (Shewana3_2386): Long-chain-fatty-acid--CoA ligase (EC 6.2.1.3)
Operon resA-SO2101-Shewana3_1883-apbE-SO2104-SO2105
  Sites: ATTCTTGATGCATATCAAGAAT at -251 (score 4.2); TAACATGATGCAGATCTAATTT at -191 (score 4.2)
  resA (Shewana3_1881): C-type cytochrome biogenesis protein ResA (thioredoxin)
  SO2101 (Shewana3_1882): lipoprotein, putative
  Shewana3_1883: hypothetical protein
  apbE (Shewana3_1884): thiamin biosynthesis lipoprotein ApbE
  SO2104 (Shewana3_1885): DNA-binding response regulator for Quinone-reactive Ni/Fe-hydrogenase
  SO2105 (Shewana3_1886): Signal transduction histidine kinase for Quinone-reactive Ni/Fe-hydrogenase ## FIG-predicted
Operon cobA-cysD-cysN-Shew_1424-cysC
  Site: TTATGTGAGCTGATGCAAGTTT at -248 (score 4.2)
  cobA (Shewana3_0862): uroporphyrinogen-III methyltransferase (EC 2.1.1.107)
  cysD (Shewana3_0863): sulfate adenylyltransferase subunit 2 (EC 2.7.7.4)
  cysN (Shewana3_0864): sulfate adenylyltransferase subunit 1 (EC 2.7.7.4)
  Shew_1424 (Shewana3_0865): sulfate permease, Trk-type
  cysC (Shewana3_0866): adenylylsulfate kinase (EC 2.7.1.25)
Operon SO0572
  Site: TATTTTGACTCATGTCAAAAAT at -102 (score 4.4)
  SO0572 (Shewana3_0572): enoyl-CoA hydratase (EC 4.2.1.17)
Operon phk
  Site: AATTTGGATGCAGGGCACATTT at -95 (score 4)
  phk (Shewana3_3145): Xylulose-5-phosphate phosphoketolase (EC 4.1.2.9)
Operon SO3699.1
  Site: AAATGTTACGCCTATCCCATAT at -176 (score 4.3)
  SO3699.1 (Shewana3_3266): hypothetical protein
Operon SO4131
  Sites: TTATGTGATTTTCACAACAACA at -199 (score 4.1); AATTGTAAATTTTTGCATATAT at -157 (score 3.8)
  SO4131 (Shewana3_3679): nucleoside-binding outer membrane protein
Operon hutC-hutU-hutH
  Site: TTATGTGAGCTAGCTTGTATTT at -142 (score 4.1)
  hutC (Shewana3_0099): histidine utilization repressor
  hutU (Shewana3_0100): urocanate hydratase (EC 4.2.1.49)
  hutH (Shewana3_0101): histidine ammonia-lyase (EC 4.3.1.3)
Operon crp
  Site: TTAGTTGACTAATATCACTAAA at -174 (score 3.5)
  crp (Shewana3_0617): Cyclic AMP receptor protein Crp
Operon cydD-cydC-cyaB
  Sites: TTTATTGATCTTTATCTCATTT at -187 (score 4.4); TTTTGTGAATAGGCTAACAAAA at -167 (score 4.5)
  cydD (Shewana3_0812): Transport ATP-binding protein CydD
  cydC (Shewana3_0813): Transport ATP-binding protein CydC
  cyaB (Shewana3_0814): adenylate cyclase CyaB, putative
Operon hyaA-hyaB-hydC-hyaD-hyaE-hyaF
  Sites: AAATTAGATCTGCATCATGTTA at -166 (score 3.9); ATTCTTGATATGCATCAAGAAT at -106 (score 4.2)
  hyaA (Shewana3_1880): Quinone-reactive Ni/Fe-hydrogenase small chain precursor (EC 1.12.5.1)
  hyaB (Shewana3_1879): Quinone-reactive Ni/Fe-hydrogenase large chain (EC 1.12.5.1)
  hydC (Shewana3_1878): Ni,Fe-hydrogenase I cytochrome b subunit
  hyaD (Shewana3_1877): Hydrogenase maturation protease (EC 3.4.24.-)
  hyaE (Shewana3_1876): NiFe hydrogenase assembly chaperone, HyaE
  hyaF (Shewana3_1875): NiFe hydrogenase assembly protein, HypF
Operon SO1326
  Site: AATAGTGATTTTTATTGCAAAT at -294 (score 4.3)
  SO1326 (Shewana3_3048): COG1242: Predicted Fe-S oxidoreductase
Operon fahA-maiA
  Site: AAATGTGATTTTGCTCACGCTA at -197 (score 5.1)
  fahA (Shewana3_2778): Fumarylacetoacetate hydrolase family protein
  maiA (Shewana3_2777): Maleylacetoacetate isomerase (EC 5.2.1.2)
Operon hmgR
  Sites: TAGTGTGATCTTCTTATCAATT at -148 (score 4.6); ATCTGTTATCTCAATCTAAAAA at -92 (score 3.9)
  hmgR (Shewana3_2480): Tyrosine degradation transcriptional regulator, LysR family
Operon ompW
  Site: AATCTTGATTTGGATCAATAAG at -107 (score 3.8)
  ompW (Shewana3_2775): outer membrane protein W precursor
Operon putP
  Site: TAATGGGTTCTTGCTCAAACAT at -73 (score 3.8)
  putP (Shewana3_1451): proline/sodium symporter PutP (TC 2.A.21.2.1) @ propionate/sodium symporter
Operon mviN-ribF-ileS-lspA-fkbP-2-lytB-pilV-pilW-pilX-pilY1-pilE
  Site: TTTTTTGAGATGAATCACCTAA at -49 (score 4.5)
  mviN (Shewana3_3138): proposed peptidoglycan lipid II flippase MurJ
  ribF (Shewana3_3137): riboflavin kinase (EC 2.7.1.26) / FMN adenylyltransferase (EC 2.7.7.2)
  ileS (Shewana3_3136): isoleucyl-tRNA synthetase (EC 6.1.1.5)
  lspA (Shewana3_3135): lipoprotein signal peptidase (EC 3.4.23.36)
  fkbP-2 (Shewana3_3134): FKBP-type peptidyl-prolyl cis-trans isomerase slpA (EC 5.2.1.8)
  lytB (Shewana3_3133): 4-hydroxy-3-methylbut-2-enyl diphosphate reductase (EC 1.17.1.2)
  pilV (Shewana3_3132): type IV fimbrial biogenesis protein PilV
  pilW (Shewana3_3131): type IV fimbrial biogenesis protein PilW
  pilX (Shewana3_3130): type IV fimbrial biogenesis protein PilX
  pilY1 (Shewana3_3129): type IV fimbrial biogenesis protein PilY1
  pilE (Shewana3_3128): type IV pilus biogenesis protein PilE
Operon frdC1-fdrC2-frdA-frdB
  Sites: TTTTGTGATCCTCTTCTAAGAG at -144 (score 4.2); ATTTGTGAGCGATATTAATTTT at -77 (score 3.9)
  frdC1 (Shewana3_0401): Fumarate reductase cytochrome b subunit
  fdrC2 (Shewana3_0402): Fumarate reductase cytochrome b subunit
  frdA (Shewana3_0403): Succinate dehydrogenase flavoprotein subunit (EC 1.3.99.1)
  frdB (Shewana3_0404): Succinate dehydrogenase iron-sulfur protein (EC 1.3.99.1)
Operon ccoN-ccoO-ccoQ-ccoP
  Site: TTTTTTGACATGGCTCAAGTAT at -171 (score 4.3)
  ccoN (Shewana3_2107): Cbb3-type cytochrome c oxidase, subunit I, CcoN
  ccoO (Shewana3_2108): Cbb3-type cytochrome c oxidase, subunit II, CcoO
  ccoQ (Shewana3_2109): Cbb3-type cytochrome c oxidase, subunit IV, CcoQ
  ccoP (Shewana3_2110): Cbb3-type cytochrome c oxidase, subunit III, CcoP
Operon SO4232-glpK
  Site: AAAAGTGATTTATCTCACTAAA at -201 (score 4.6)
  SO4232 (Shewana3_3757): long-chain fatty acid transport protein
  glpK (Shewana3_3756): glycerol kinase (EC 2.7.1.30)
Operon phhA-phhB
  Site: AACTGTGAGGGAGTTAACAAAA at -75 (score 4.5)
  phhA (Shewana3_2781): Phenylalanine-4-hydroxylase (EC 1.14.16.1)
  phhB (Shewana3_2780): Pterin-4-alpha-carbinolamine dehydratase (EC 4.2.1.96)
Operon Sputcn32_0834-asnC
  Site: AAAGGTGACGAGTATAACAAAA at -156 (score 4.2)
  Sputcn32_0834 (Shewana3_0799): ribosomal large subunit pseudouridine synthase A (EC 4.2.1.70)
  asnC (Shewana3_0798): regulatory protein AsnC
Operon SO4003
  Site: TTTTATGATGATTTTCATATTG at -159 (score 4.1)
  SO4003 (Shewana3_0479): response regulator
Operon yfiA-2
  Site: AAATGTGATTTAGATCTCGTTT at -78 (score 5.1)
  yfiA-2 (Shewana3_1133): Ribosome hibernation protein YfiA
Operon etfD
  Site: ATCTGTGACAGTGCTCACCCAA at -175 (score 4.3)
  etfD (Shewana3_0273): Electron transfer flavoprotein-ubiquinone oxidoreductase (EC 1.5.5.1)
Operon SO1064-slyX-def-2-SO1061-spaP-SO1059
  Site: AACTGTGATTAATCTCACTCTA at -56 (score 4.3)
  SO1064 (Shewana3_0902): FOG: WD40 repeat
  slyX (Shewana3_0901): protein SlyX
  def-2 (Shewana3_0900): peptide deformylase (EC 3.5.1.88)
  SO1061 (Shewana3_0899): TPR domain protein
  spaP (Shewana3_0898): Putative lipoprotein
  SO1059 (Shewana3_0897): membrane alanine aminopeptidase N (EC 3.4.11.2)
Operon purH-purD
  Site: TATTGTGAAATCGCGCAGAAAA at -181 (score 4.1)
  purH (Shewana3_0441): IMP cyclohydrolase (EC 3.5.4.10) / Phosphoribosylaminoimidazolecarboxamide formyltransferase (EC 2.1.2.3)
  purD (Shewana3_0440): Phosphoribosylamine--glycine ligase (EC 6.3.4.13)
Operon SO2535
  Site: TTTGTTGATTGCGATCACAATT at -133 (score 4.4)
  SO2535 (Shewana3_2322): Predicted glutamine amidotransferase
Operon SO1787
  Site: AACTGAGATCCTGATCACATAG at -151 (score 4.4)
  SO1787 (Shewana3_2668): probable membrane protein YPO2362
Operon swp_4060
  Site: AAACTTGCATCAGCTCACATAA at -204 (score 4)
  swp_4060 (Shewana3_0861): phospholipase A1 precursor (EC 3.1.1.32, EC 3.1.1.4); outer membrane phospholipase A
Operon psrA-psrB-psrC
  Site: TCTATTGATCCTATTCACGAAT at -278 (score 3.8)
  psrA (Shewana3_3619): polysulfide reductase, subunit A
  psrB (Shewana3_3618): polysulfide reductase, subunit B
  psrC (Shewana3_3617): polysulfide reductase, subunit C
Operon SO3967
  Site: TTAAGTGATCTTGGCCACAATC at -125 (score 4.2)
  SO3967 (Shewana3_0666): Molybdenum-binding periplasmic protein
Operon Shewana3_2910
  Site: TTATTAGATGGTCATCACACTT at -280 (score 4.3)
  Shewana3_2910: putative membrane protein
Operon mtrF
  Site: ATCTGCGAGATACCTCATATAT at -201 (score 3.9)
  mtrF (Shewana3_2787): decaheme cytochrome c MtrF
Operon purT
  Site: TAGCTTGATCGAAAACACAGTT at -121 (score 3.9)
  purT (Shewana3_3197): phosphoribosylglycinamide formyltransferase 2 (EC 2.1.2.-)
Operon hemB-1
  Site: GTTTGTGATCGCCATCACTAAC at -222 (score 4)
  hemB-1 (Shewana3_2392): porphobilinogen synthase (EC 4.2.1.24)
Operon kefA
  Site: TTACATGATACGCTTCACAATG at -94 (score 4.3)
  kefA (Shewana3_3684): mechanosensitive ion channel
Operon chaA
  Site: AAAAGCGATCTCGCTCAAAAAT at -118 (score 4.3)
  chaA (Shewana3_3290): calcium/proton antiporter
Operon Shewana3_3924
  Site: TTTTGCGATCTGCCTCACAATC at -304 (score 4.7)
  Shewana3_3924: methyl-accepting chemotaxis protein
Operon mtrD-mtrE-mtrF-omcA
  Sites: TTATGTGACAAAAATCTCAATG at -295 (score 4.4); AAGTGAGAACAAGATCACACTT at -172 (score 4.3)
  mtrD (Shewana3_2672): periplasmic decaheme cytochrome c, MtrD
  mtrE (Shewana3_2673): outer membrane protein, MtrE
  mtrF (Shewana3_2674): surface localized decaheme cytochrome c lipoprotein, MtrF
  omcA (Shewana3_2675): surface localized decaheme cytochrome c lipoprotein, OmcA
Operon SO3890
  Site: CTGTGTGATGTGGTTCAAATTT at -181 (score 4.9)
  SO3890 (Shewana3_0739): methyl-accepting chemotaxis protein
Operon omp35
  Site: AAATGTGTTAAACCACACAAAA at -67 (score 4.1)
  omp35 (Shewana3_0733): outer membrane porin
Operon Sbal_4271
  Site: AAACGTGATGCGGATCACTTAT at -54 (score 4.9)
  Sbal_4271 (Shewana3_0083): membrane protein, HPP family
Operon Shewana3_3675
  Site: TTAATTGACCTAGATCAAACTT at -93 (score 4.3)
  Shewana3_3675: hypothetical protein
Operon cadC-Shewana3_3346
  Site: TTTATTGATGTGTTTCACAGAT at -118 (score 4.6)
  cadC (Shewana3_3347): transcriptional regulator-related protein
  Shewana3_3346: hypothetical protein
Operon ydhD
  Site: ATTTGTGATGTGAATCATTGTT at -157 (score 4.5)
  ydhD (Shewana3_1640): Probable monothiol glutaredoxin ydhD
Operon cyaC
  Site: TGGATTGATCCAGATCACAAAT at -162 (score 4.4)
  cyaC (Shewana3_3045): Adenylate cyclase (EC 4.6.1.1)
Operon yfiA-1
  Site: TTCTTTGATAAGTCTCACATTT at -142 (score 4.6)
  yfiA-1 (Shewana3_1151): ribosomal subunit interface protein
Operon SO4519
  Site: TTTTGTTAAGCAGATCATGTTT at -236 (score 4.1)
  SO4519 (Shewana3_3925): sodium-dependent transporter
Operon mtrC-mtrA-mtrB
  Site: TAGAAAGATCCAAGTCACACAT at -189 (score 3.5)
  mtrC (Shewana3_2676): surface localized decaheme cytochrome c lipoprotein, MtrC
  mtrA (Shewana3_2677): periplasmic decaheme cytochrome c, MtrA
  mtrB (Shewana3_2678): outer membrane protein, MtrB
Operon mccA
  Site: GAATGTGATCTGTCTCGGCATT at -328 (score 3.8)
  mccA (Shewana3_0489): cytochrome c, putative
Operon SO0939-Shewana3_3345
  Sites: TACTGTGATCCCGTTAACCCAA at -384 (score 4.3); TAATGTGCGCTGCCGCAAATTG at -217 (score 3.8)
  SO0939 (Shewana3_3344): split-soret diheme cytochrome c
  Shewana3_3345: hypothetical protein
Operon astC-astA-astD-SO0620
  Site: AACTGGTATTTTGATCACAATT at -142 (score 4)
  astC (Shewana3_0610): Acetylornithine aminotransferase (EC 2.6.1.11) / N-succinyl-L,L-diaminopimelate aminotransferase (EC 2.6.1.17) / Succinylornithine transaminase (EC 2.6.1.81)
  astA (Shewana3_0611): Arginine N-succinyltransferase (EC 2.3.1.109)
  astD (Shewana3_0612): Succinylglutamic semialdehyde dehydrogenase (EC 1.2.1.71)
  SO0620 (Shewana3_0613): FIG008480: hypothetical protein
Operon SO4142-SO4143-SO4144
  Site: GAAAGTGATACACCTCAAATAA at -118 (score 4.2)
  SO4142 (Shewana3_3688): cytochrome c family protein
  SO4143 (Shewana3_3689): hypothetical protein
  SO4144 (Shewana3_3690): octaheme tetrathionate reductase
Operon Shewana3_4052
  Site: AAAAGCGAACCAGTTCACAATT at -154 (score 4.3)
  Shewana3_4052: hypothetical protein
Operon SO3811-ppiA-SO3813-ampG
  Site: AATTGTTAAGTATTTCATATTG at -142 (score 4.1)
  SO3811 (Shewana3_0786): lipoprotein, putative
  ppiA (Shewana3_0785): peptidyl-prolyl cis-trans isomerase ppiA precursor (EC 5.2.1.8)
  SO3813 (Shewana3_0784): hypothetical protein
  ampG (Shewana3_0783): AmpG permease
Operon SO4606-SO4607-coxG-SO4609
  Site: AGAAGTGATCTTGATCAATTTT at -318 (score 4.2)
  SO4606 (Shewana3_3991): cytochrome c oxidase polypeptide II (EC 1.9.3.1)
  SO4607 (Shewana3_3992): cytochrome c oxidase polypeptide I (EC 1.9.3.1)
  coxG (Shewana3_3993): cytochrome oxidase biogenesis protein Cox11-CtaG, copper delivery to Cox1
  SO4609 (Shewana3_3994): cytochrome c oxidase polypeptide III (EC 1.9.3.1)
Operon pepQ-SO0023-trkH-1-hemG
  Site: CTTTGTGATACACTGCACAAAG at -255 (score 4.4)
  pepQ (Shewana3_0025): Xaa-Pro dipeptidase PepQ (EC 3.4.13.9)
  SO0023 (Shewana3_0026): FIG000605: protein co-occurring with transport systems (COG1739)
  trkH-1 (Shewana3_0027): potassium uptake protein TrkH
  hemG (Shewana3_0028): protoporphyrinogen IX oxidase, oxygen-independent, HemG (EC 1.3.-.-)
Operon SO3895
  Site: AAATGTGATCTTGATCACTTGA at -308 (score 4.5)
  SO3895 (Shewana3_0735): HesA/MoeB/ThiF family protein related to EC-YgdL
Operon cydA-cydB
  Site: TAGTGTGACTAGGGTCTCAGTA at -203 (score 4.2)
  cydA (Shewana3_1241): cytochrome d ubiquinol oxidase, subunit I, CydA
  cydB (Shewana3_1242): cytochrome d ubiquinol oxidase, subunit II, CydB
Operon SO3406-SO3407-SO3408
  Sites: ATTTGTGACAAATTGCACATTA at -278 (score 4.8); ATTCGTTAGGGATCTCACAGAT at -205 (score 4.1)
  SO3406 (Shewana3_1149): FIG024006: iron uptake protein
  SO3407 (Shewana3_1148): FIG138928: iron-regulated membrane protein
  SO3408 (Shewana3_1147): FIG016502: iron uptake protein
Operon SO4018
  Site: AAATGTGATTTGTATCAACTTT at -159 (score 5.1)
  SO4018 (Shewana3_3585): hypothetical protein
Operon lldP-dldD
  Sites: TCGAGTGACATGGATCACAGTT at -263 (score 4.1); CAAAATGATCTAGATCATATTA at -181 (score 4.2)
  lldP (Shewana3_2904): L-lactate permease
  dldD (Shewana3_2905): D-lactate dehydrogenase, Fe-S protein, FAD/FMN-containing
Operon SO2757
  Site: ATTTAAGACCAATATCACATTT at -225 (score 4.2)
  SO2757 (Shewana3_2542): Histidine permease YuiF
Operon fadE2
  Site: AATTGTGATCGCAATCAACAAA at -72 (score 4.8)
  fadE2 (Shewana3_2323): Acyl-CoA dehydrogenase, short-chain specific (EC 1.3.99.2)
Operon mdh
  Site: AAATTAGATCCATGTCACACAT at -46 (score 4.3)
  mdh (Shewana3_3509): malate dehydrogenase (EC 1.1.1.37)
Operon SO4134
  Site: AATATTGATCCATATCACGTTT at -91 (score 4.6)
  SO4134 (Shewana3_3681): Protein of unknown function DUF465
Operon sodB
  Site: AACAATGATTCACATCACAAAT at -91 (score 4.3)
  sodB (Shewana3_1639): superoxide dismutase [Fe] (EC 1.15.1.1)
Operon mtrF
  Site: ATCTGCGAGATACCTCATATAT at -201 (score 3.9)
  mtrF (Shewana3_2787): decaheme cytochrome c MtrF
Operon SO2753
  Site: TTAAGTGATCTGGCTCACTTAA at -234 (score 4.8)
  SO2753 (Shewana3_2536): prolyl endopeptidase (EC 3.4.21.26)
Operon SO4520
  Site: AAACATGATCTGCTTAACAAAA at -172 (score 4.4)
  SO4520 (Shewana3_3926): Oxygen-independent coproporphyrinogen III oxidase, putative
Operon SO3090-SO3091-Shewana3_1457-SO3093-SO3094-SO3095
  Site: AAGTGTGATCTGATTCTAACTT at -160 (score 4.6)
  SO3090 (Shewana3_1459): MoxR-like ATPase in aerotolerance operon
  SO3091 (Shewana3_1458): Conserved hypothetical protein
  Shewana3_1457: hypothetical protein
  SO3093 (Shewana3_1456): von Willebrand factor type A domain protein
  SO3094 (Shewana3_1455): TPR domain protein in aerotolerance operon
  SO3095 (Shewana3_1454): hypothetical protein
Operon cymA
  Site: AAATGTCGCGTGGATCACATTT at -309 (score 4)
  cymA (Shewana3_3977): membrane anchored tetraheme cytochrome c, CymA
